Reaction: NAD+ + 5-Methyltetrahydrofolate <-> NADH + H+ + 5,10-Methylenetetrahydrofolate (SABIO-RK)

Arabidopsis thaliana: methylenetetrahydrofolate reductase [NAD(P)H] (EC 1.5.1.20).
  5,10-Methylenetetrahydrofolate + H+ + NADH => 5-Methyltetrahydrofolate + NAD+; rate law Substrate inhibition; recombinant; pH 7.2, 30 °C; Km(5,10-Methylenetetrahydrofolate) 0.000287 M, concentration(5,10-Methylenetetrahydrofolate) 2.5e-05 to 0.0015 M, concentration(NADH) 0.0001 M, Ki(5,10-Methylenetetrahydrofolate) 0.000873 M
Arabidopsis thaliana: methylenetetrahydrofolate reductase [NAD(P)H] (EC 1.5.1.20), MTHFR1 (Q9SE60). Source: Metabolic engineering in yeast demonstrates that S-adenosylmethionine controls flux through the methylenetetrahydrofolate reductase reaction in vivo (PMID 11729203).
  5,10-Methylenetetrahydrofolate + NADH + H+ => 5-Methyltetrahydrofolate + NAD+; recombinant; pH 7.2, 30 °C; Km(NADH) 2.7e-06 M, concentration(5,10-Methylenetetrahydrofolate) 5e-05 M, concentration(NADH) 2.5e-06 to 2e-05 M
Escherichia coli: methylenetetrahydrofolate reductase [NAD(P)H] (EC 1.5.1.20), metF (P0AEZ1). Source: Methylenetetrahydrofolate reductase from Escherichia coli: elucidation of the kinetic mechanism by steady-state and rapid-reaction studies (PMID 11371181).
  NADH + H+ + 5,10-Methylenetetrahydrofolate => NAD+ + 5-Methyltetrahydrofolate; cofactor FAD; rate law Ping Pong Bi Bi with substrate inhibition for both substrates; recombinant; pH 7.2, 25 °C; Km(5,10-Methylenetetrahydrofolate) 5e-07 ± 1e-07 M, Ki(5,10-Methylenetetrahydrofolate) 0.00032 ± 2.5e-05 M, kcat 10.4 ± 1 s^-1, Ki(NADH) 5e-06 ± 2e-06 M, concentration(5,10-Methylenetetrahydrofolate) 2e-06 to 0.001 M, Km(NADH) 2e-05 ± 4e-06 M, concentration(NADH) 2.5e-06 to 0.0003 M, concentration(unknown compound) 1.25e-06 M, concentration(FAD) 3.7e-05 M
Escherichia coli: methylenetetrahydrofolate reductase [NAD(P)H] (EC 1.5.1.20), metF (P0AEZ1). Source: Folate activation and catalysis in methylenetetrahydrofolate reductase from Escherichia coli: roles for aspartate 120 and glutamate 28 (PMID 11371182).
  5,10-Methylenetetrahydrofolate + H+ + NADH => NAD+ + 5-Methyltetrahydrofolate; cofactor FAD
  values for mutant Asp120Asn His-tag, pH 7.2, 25.0 °C: Km(5,10-Methylenetetrahydrofolate) 2.7e-05 M, Km(NADH) 0 M, kcat(5,10-Methylenetetrahydrofolate) 0.057 s^-1, kcat(NADH) 0.057 s^-1
Leishmania major: methylenetetrahydrofolate reductase [NAD(P)H] (EC 1.5.1.20), LMJF_36_6390 (Q4Q0B9). Source: Biochemical and genetic analysis of methylenetetrahydrofolate reductase in Leishmania metabolism and virulence (PMID 17032644).
  NADH + H+ + 5,10-Methylenetetrahydrofolate => 5-Methyltetrahydrofolate + NAD+; tissue promastigote; recombinant; pH 7.2, 37 °C; Km(5,10-Methylenetetrahydrofolate) 1.5e-05 ± 2e-06 M, concentration(NADH) 0.00015 M, kcat/Km(5,10-Methylenetetrahydrofolate) 7.4e+05 M^-1 s^-1, kcat 11.1 ± 0.4 s^-1
Saccharomyces cerevisiae: methylenetetrahydrofolate reductase [NAD(P)H] (EC 1.5.1.20).
  5,10-Methylenetetrahydrofolate + H+ + NADH => NAD+ + 5-Methyltetrahydrofolate; recombinant; pH 7.2, 30 °C; concentration(NADH) 0.0001 M, concentration(5,10-Methylenetetrahydrofolate) 2.5e-05 to 0.0015 M, Km(5,10-Methylenetetrahydrofolate) 0.000106 M
  NADH + 5,10-Methylenetetrahydrofolate + H+ => NAD+ + 5-Methyltetrahydrofolate; recombinant; pH 7.2, 30 °C; Km(NADH) 2.8e-06 M, concentration(NADH) 2.5e-06 to 2e-05 M, concentration(5,10-Methylenetetrahydrofolate) 5e-05 M